MetaCyc pathway class: L-glutamate Biosynthesis

ModelSEED biochemistry holds 10 reactions in this class.

Broader classes: Proteinogenic Amino Acid Biosynthesis; Amino Acid Biosynthesis; Degradation/Utilization/Assimilation

Narrower classes: Ammonia Assimilation

Pathways whose reactions all fall in this class (16):
- ammonia assimilation cycle I (2 reactions)
- ammonia assimilation cycle II (2 reactions)
- ammonia assimilation cycle III (2 reactions)
- L-arginine degradation I (arginase pathway) (3 reactions)
- L-arginine degradation VII (arginase 3 pathway) (1 reactions)
- L-glutamate and L-glutamine biosynthesis (7 reactions)
- L-glutamate biosynthesis I (1 reactions)
- L-glutamate biosynthesis II (3 reactions)
- L-glutamate biosynthesis III (1 reactions)
- L-glutamate biosynthesis IV (1 reactions)
- L-glutamate biosynthesis V (1 reactions)
- L-glutamate degradation I (1 reactions)
- L-glutamate degradation X (3 reactions)
- L-glutamine biosynthesis I (1 reactions)
- L-glutamine degradation II (1 reactions)
- superpathway of ammonia assimilation (plants) (3 reactions)